Galactofuranose ABC transporter complex
Organism: Escherichia coli K-12
Complex Portal accession: CPX-4323
Also called: Galactofuranose / galactopyranose ABC transporter complex; ytfQRTyjfF complex
Assembly: Heteropentamer

High affinity galactofuranose transporter enabling carbon scavenging via the utilization of rarer furanose forms of sugars. Member of the ATP-binding cassette (ABC) superfamily of transporters, prokaryote-type (PK-type) subfamily.

Properties: ATP-binding cassette (ABC) transporters are integral membrane proteins that actively transport molecules across the lipid membrane against a concentration gradient, using the energy derived from the hydrolysis of ATP. ABC transporters are composed of two transmembrane domains (TMDs) which are the integral membrane proteins and two nucleotide binding domain (NBDs) proteins associated with the TMDs on one side of the membrane. The TMDs form the transport channel and consist of several membrane-spanning alpha-helices. The NBDs bind and hydrolyse ATP. ATP binding induces conformational changes in the NBDs, forcing them into closer contact and forming the characteristic nucleotide sandwich dimer. This then causes a conformational change in the TMDs which results in the opening of the transport channel. The PK-type ABC transporters are importers that require additional periplasmic binding proteins to recruit substrates from the extracellular space and deliver them to the core transporter. Typically each component in PK-type ABC transporters is a separate protein, arising from an individual gene in an operon coding for the complete transporter.

Gene Ontology: hexose transmembrane transporter activity (GO:0015149); ATP binding (GO:0005524); ATPase-coupled transmembrane transporter activity (GO:0042626); ATP-binding cassette (ABC) transporter complex, substrate-binding subunit-containing (GO:0055052); monosaccharide binding (GO:0048029); hexose import across plasma membrane (GO:0140271)

Components:
yjfF (Inner membrane ABC transporter permease protein YjfF, UniProt P37772), 1 copy
ytfQ (Galactofuranose-binding protein YtfQ, UniProt P39325), 1 copy
ytfT (Galactofuranose transporter permease protein YtfT, UniProt P39328), 1 copy
ytfR (Galactofuranose transporter ATP-binding protein YtfR, UniProt Q6BEX0), 2 copies

Ligands: D-galactofuranose (CHEBI:59497)
EC: 3.6.3
Evidence: biological system reconstruction evidence based on inference from background scientific knowledge used in manual assertion (ECO:0005547)
References: PMID 18634750, PMID 19744923